Module: Multidrug resistance, efflux pump MexXY-OprM
KEGG module M00643
Class: Signature modules > Gene set > Drug resistance

## Required orthologs, block by block
Step 1: TetR/AcrR family transcriptional regulator, mexXY operon repressor (mexZ, K18129)
Step 2: complex of membrane fusion protein, multidrug efflux system (mexX, amrA, K18094) + multidrug efflux pump (mexY, amrB, K18095) + outer membrane protein, multidrug efflux system (oprM, emhC, K18139)

## Logical definition
K18129 K18094+K18095+K18139

## Organisms with the complete set
116 genomes: Bacteria 116
Including Pseudomonas aeruginosa PAO1, Pseudomonas aeruginosa PAO1-VE13, Pseudomonas aeruginosa PAO1-VE2, Pseudomonas aeruginosa UCBPP-PA14, Pseudomonas aeruginosa M18, Pseudomonas aeruginosa NCGM2.S1

## References
Llanes C et al. Clinical strains of Pseudomonas aeruginosa overproducing MexAB-OprM and MexXY efflux pumps simultaneously. Antimicrob Agents Chemother 48:1797-802 (2004) doi:10.1128/AAC.48.5.1797-1802.2004
Masuda N et al. Contribution of the MexX-MexY-oprM efflux system to intrinsic resistance in Pseudomonas aeruginosa. Antimicrob Agents Chemother 44:2242-6 (2000) doi:10.1128/AAC.44.9.2242-2246.2000
Muller C et al. A two-component regulatory system interconnects resistance to polymyxins, aminoglycosides, fluoroquinolones, and beta-lactams in Pseudomonas aeruginosa. Antimicrob Agents Chemother 55:1211-21 (2011) doi:10.1128/AAC.01252-10
Yamamoto M et al. Role of MexZ and PA5471 in transcriptional regulation of mexXY in Pseudomonas aeruginosa. Microbiology 155:3312-21 (2009) doi:10.1099/mic.0.028993-0
